Functional roles, each with the reactions it catalyses.

D-glycerate 2-kinase (EC 2.7.1.-)
  rxn01102: ATP + Glycerate <=> ADP + H+ + 3-Phosphoglycerate
Glycerate kinase (EC 2.7.1.31)
  rxn01102: ATP + Glycerate <=> ADP + H+ + 3-Phosphoglycerate
2-hydroxy-3-oxopropionate reductase (EC 1.1.1.60)
  rxn01280: NAD + Glycerate <=> NADH + H+ + Tartronate semialdehyde
  rxn01281: NADP + Glycerate <=> NADPH + H+ + Tartronate semialdehyde
2-dehydro-3-deoxyglucarate aldolase (EC 4.1.2.20)
  rxn01990: 5-Dehydro-4-deoxy-D-glucarate <=> Pyruvate + Tartronate semialdehyde
  rxn02346: Pyruvate + Tartronate semialdehyde <=> 2-Dehydro-3-deoxy-D-glucarate
5-dehydro-4-deoxyglucarate dehydratase (EC 4.2.1.41)
  rxn01634: H+ + 5-Dehydro-4-deoxy-D-glucarate => H2O + CO2 + 2,5-Dioxopentanoate
Glucarate dehydratase (EC 4.2.1.40)
  rxn01989: D-Glucarate <=> H2O + 5-Dehydro-4-deoxy-D-glucarate
  rxn07845: D-Glucarate <=> H2O + 2-Dehydro-3-deoxy-D-glucarate
D-galactarate dehydratase (EC 4.2.1.42)
  rxn03887: D-Mucic acid => H2O + 5-Dehydro-4-deoxy-D-glucarate
D-galactarate permease
  rxn05565: H+ [outside] + D-Mucic acid [outside] <=> H+ [inside] + D-Mucic acid [inside]
  rxn05572: H+ [outside] + D-Glucarate [outside] <=> H+ [inside] + D-Glucarate [inside]
D-glucarate permease
  rxn05565: H+ [outside] + D-Mucic acid [outside] <=> H+ [inside] + D-Mucic acid [inside]
  rxn05572: H+ [outside] + D-Glucarate [outside] <=> H+ [inside] + D-Glucarate [inside]

These steps belong to the SEED subsystem D-galactarate, D-glucarate and D-glycerate catabolism.
Class: Carbohydrates > Monosaccharides